Akr1a1 (MGI:MGI:1929955)
GO-CAM causal activity model. Organism: Mus musculus.

Annotated activities:
- Akr1a1 has L-glucuronate reductase activity [direct assay: PMID 15769935]
- Akr1a1 has S-nitrosoglutathione reductase (NADH) activity; input NADPH; input S-nitrosoglutathione(2-) [mutant phenotype: PMID 31649033]
- Akr1a1 has aldose reductase (NADPH) activity [direct assay: PMID 14667815]
- Akr1a1 acts causally upstream of or within D-glucuronate catabolic process [direct assay: PMID 15769935]
- Akr1a1 acts causally upstream of or within L-ascorbic acid biosynthetic process [direct assay: PMID 15769935]
- Akr1a1 acts causally upstream of or within aldehyde catabolic process [direct assay: PMID 15769935]
Other statements:
- Akr1a1 (located in apical plasma membrane (part of hepatocyte; part of metanephros)) [direct assay: PMID 15769935]
- Akr1a1 (located in cytosol (part of hepatocyte; part of metanephros)) [direct assay: PMID 15769935]
- Akr1a1 (located in cytosol (part of intestine)) [direct assay: PMID 15769935]
- Akr1a1 (located in cytosol (part of liver)) [direct assay: PMID 15769935]
- Akr1a1 (located in cytosol (part of metanephros)) [direct assay: PMID 15769935]
- aldose reductase (NADPH) activity